CD63-PDCD6IP-SDCBP complex
Homo sapiens, CORUM

Synonyms: ALIX-CD63-syntenin-1 complex
Functions: intracellular transport of virus
Disease: CD63-syntenin-1-ALIX complex is a novel factor in the viral replication cycle regulating post-endocytosis trafficking of viruses to multivesicular endosomes. (PMID:27578500).
Cell line: HeLa cells
Purification: electron microscopy; fluorescence technology
Reference: PMID 27578500

Subunits (3):
- PDCD6IP (programmed cell death 6 interacting protein): Programmed cell death 6-interacting protein
- SDCBP (syndecan binding protein): Syntenin-1
- CD63 (CD63 molecule): CD63 antigen
